Reaction: 1,2-Diacyl-sn-glycerol(16:1(9Z)/16:0) (MNXM1091520) + Phosphatidylcholine(18:0/20:5(5Z,8Z,11Z,14Z,17Z)) (MNXM1093759) = 1-18:0-2-lysophosphatidylcholine (MNXM1091651) + Triacylglycerol (16:1(9Z)/16:0/20:5(5Z,8Z,11Z,14Z,17Z)) (MNXM1094193)
Not balanced or not checked.
Compounds:
- 1,2-Diacyl-sn-glycerol(16:1(9Z)/16:0) (MNXM1091520; biggM:12dgr1619Z160)
- Phosphatidylcholine(18:0/20:5(5Z,8Z,11Z,14Z,17Z)) (MNXM1093759; biggM:pc180205n3)
- 1-18:0-2-lysophosphatidylcholine (MNXM1091651; biggM:1agpc180)
- Triacylglycerol (16:1(9Z)/16:0/20:5(5Z,8Z,11Z,14Z,17Z)) (MNXM1094193; biggM:tag1619Z160205n3)

The same reaction in each source database:
- BiGG: 1-18:0-2-lysophosphatidylcholine + Triacylglycerol (16:1(9Z)/16:0/20:5(5Z,8Z,11Z,14Z,17Z)) = 1,2-Diacyl-sn-glycerol(16:1(9Z)/16:0) + Phosphatidylcholine(18:0/20:5(5Z,8Z,11Z,14Z,17Z))

Names: Phospholipid: diacylglycerol acyltransferase (16:1(9Z)/16:0/20:5(5Z,8Z,11Z,14Z,17Z))

Source identifiers: BiGG PLDAGAT_HDE_PALM_EPA_PC_4_c
MetaNetX MNXR161471
